# SMT2, 24-methylenesterol C-methyltransferase 2 (Arabidopsis thaliana)

Lipid-related gene in the LIPID MAPS Proteome Database (LMP009667). Gene ID 838621. UniProt Q39227.

Synonyms: COTYLEDON VASCULAR PATTERN 1; CVP1; F14O10.7; F14O10_7; FRILL1; FRL1; SMT2; sterol methyltransferase 2
Alternate names: 24-methylenesterol C-methyltransferase 2
EC Number: 2.1.1.143
Summary: Encodes a sterol-C24-methyltransferases involved in sterol biosynthesis. Mutants display altered sterol composition, serrated petals and sepals and altered cotyledon vascular patterning as well as ectopic endoreduplication. This suggests that suppression of endoreduplication is important for petal morphogenesis and that normal sterol composition is required for this suppression.
Catalytic Activity: S-adenosyl-L-methionine + 24-methylenelophenol = S-adenosyl-L-homocysteine + (Z)-24-ethylidenelophenol.
Function: Catalyzes the methyl transfer from S-adenosyl-methionine to the methylene group of 24-methylene lophenol to form 24- ethylidene lophenol.
Pathway: Steroid biosynthesis; sterol biosynthesis.
Similarity: Belongs to the class I-like SAM-binding methyltransferase superfamily. Erg6/SMT family. {ECO:0000255 PROSITE-ProRule:PRU01022}.
KEGG pathways: Biosynthesis of secondary metabolites; Steroid biosynthesis
BioCyc pathways: plant sterol biosynthesis
GO function: 24-methylenesterol C-methyltransferase activity (IEA); S-adenosylmethionine-dependent methyltransferase activity (IDA)
GO process: multidimensional cell growth (IMP); negative regulation of DNA endoreduplication (IMP); pattern specification process (IMP); sterol biosynthetic process (IDA); xylem and phloem pattern formation (IMP)
GO component: endoplasmic reticulum (IDA); Golgi apparatus (IDA)
Domains: Methyltransferase type 11; S-adenosyl-L-methionine-dependent methyltransferase; Sterol methyltransferase C-terminal